Relations of Homo sapiens LINC02043 in Comparative Toxicogenomics Database, through Pathway Commons

LINC02043 is affected by aristolochic acid A [PMID 33212167].